hsa-miR-1231
Homo sapiens, miRTarBase

Content: experimentally tested microRNA to target interactions; genes are those of the organism named

Weak evidence from HITS-CLIP, PMID 19536157 (2):
- TMEM184A (transmembrane protein 184A)
- PET117 (PET117 cytochrome c oxidase chaperone)

Weak evidence from HITS-CLIP, PMID 23313552 (5):
- SLC39A1 (solute carrier family 39 member 1)
- FOLR1 (folate receptor alpha)
- CYBRD1 (cytochrome b reductase 1)
- RUFY2 (RUN and FYVE domain containing 2)
- GABPB1 (GA binding protein transcription factor subunit beta 1)

Weak evidence from HITS-CLIP, PMID 23824327 (6):
DERL2, CXCL10, FOXF2, FAIM2, CORO2A, MAPKAPK2

Weak evidence from HITS-CLIP, PMID 27418678 (1):
- CACNA1A (calcium voltage-gated channel subunit alpha1 A)

Weak evidence from PAR-CLIP, PMID 20371350 (6):
PTP4A1, IMPG1, MSH6, HSPB6, GINM1, LZIC

Weak evidence from PAR-CLIP, PMID 21572407 (1):
- PHLPP2 (PH domain and leucine rich repeat protein phosphatase 2)

Weak evidence from PAR-CLIP, PMID 22012620 (5):
ARGFX, CCT5, GMDS, POLD3, WNT10A

Weak evidence from PAR-CLIP, PMID 22100165 (3):
THYN1, ATP5F1C, SOX5

Weak evidence from PAR-CLIP, PMID 22291592 (1):
- CYP1A1 (cytochrome P450 family 1 subfamily A member 1)

Weak evidence from PAR-CLIP, PMID 23446348 (5):
- CD164 (CD164 molecule)
- HDGF (heparin binding growth factor)
- KIF18B (kinesin family member 18B)
- LSM3 (LSM3 homolog, U6 small nuclear RNA and mRNA degradation associated)
- TEP1 (telomerase associated protein 1)

Weak evidence from PAR-CLIP, PMID 23592263 (2):
- PHF13 (PHD finger protein 13)
- STIM1 (stromal interaction molecule 1)

Weak evidence from PAR-CLIP, PMID 24398324 (1):
STARD13

Weak evidence from PAR-CLIP, PMID 26701625 (5):
- AMBRA1 (autophagy and beclin 1 regulator 1)
- POLL (DNA polymerase lambda)
- PTPA (protein phosphatase 2 phosphatase activator)
- RPS6KA4 (ribosomal protein S6 kinase A4)
- SHOX2 (SHOX homeobox 2)

Weak evidence from PAR-CLIP, PMID 27292025 (2):
ELK4 STC2
